MNXR165278: reaction in the MetaNetX namespace

Reaction: beta1-tomatine + alpha-D-xylose = tomatine + H2O
Mass and charge balanced.
Compounds:
- beta1-tomatine (MNXM119757; metacycM:CPD-18639), C45H75NO17, charge 0, SMILES C[C@H]1CC[C@]2(NC1)O[C@H]1C[C@H]3[C@@H]4CC[C@H]5C[C@@H](O[C@@H]6O[C@H](CO)[C@H](O[C@@H]7O[C@H](CO)[C@@H](O)[C@H](O)[C@H]7O[C@@H]7O[C@H](CO)[C@@H](O)[C@H](O)[C@H]7O)[C@H](O)[C@H]6O)CC[C@]5(C)[C@H]4CC[C@]3(C)[C@H]1[C@@H]2C
- alpha-D-xylose (MNXM146363; chebi:28518), C5H10O5, charge 0, SMILES O[C@@H]1[C@@H](O)[C@@H](O)OC[C@H]1O
- tomatine (MNXM740953; chebi:9630), C50H83NO21, charge 0, SMILES C[C@H]1CC[C@]2(NC1)O[C@H]1C[C@H]3[C@@H]4CC[C@H]5C[C@@H](O[C@@H]6O[C@H](CO)[C@H](O[C@@H]7O[C@H](CO)[C@@H](O)[C@H](O[C@@H]8OC[C@@H](O)[C@H](O)[C@H]8O)[C@H]7O[C@@H]7O[C@H](CO)[C@@H](O)[C@H](O)[C@H]7O)[C@H](O)[C@H]6O)CC[C@]5(C)[C@H]4CC[C@]3(C)[C@H]1[C@@H]2C
- H2O (WATER; mnx:WATER), H2O, charge 0, SMILES [H]O[H]
EC numbers: 3.2.1

The same reaction in each source database:
- MetaCyc RXN18C3-16: alpha-tomatine + H2O => beta1-tomatine + alpha-D-xylopyranose
